Example of using “Effect on Metabolism” tool to see the overall proteome result mapped on carbon fixation metabolism
SpirPro: A Spirulina proteome database and web-based tools for the analysis of protein-protein interactions at the metabolic level in Spirulina (Arthrospira) platensis C1. Jittisak Senachak, et al. BMC Bioinformatics. 2015;16(1):233. PMC4518644, F5

Example of using “Effect on Metabolism” tool to see the overall proteome result mapped on carbon fixation metabolism. Note: Numbers in blue, red (not shown in this figure) and green (not shown in this figure) represent proteins found under temperature down-shift, up-shift and both up/down-shift conditions, respectively. (The pathway image files were generated from KEGG’s Color Pathway tool by inputting our lists of differentially expressed proteins)

Candidate Homo sapiens genes, from OCR of the figure and alias matching: MAL, OMD, KEL
